Iridovirus probable DNA-directed RNA polymerase subunit
KEGG ortholog K26370
Symbol: IIV6-343L
EC: 2.7.7.6

Functional classification
- KEGG Orthology (KO) > Brite Hierarchies > Viral protein families > Viral proteins
- Enzymes > 2. Transferases > 2.7  Transferring phosphorus-containing groups > 2.7.7  Nucleotidyltransferases > 2.7.7.6  DNA-directed RNA polymerase
- Viral proteins > dsDNA viruses > Iridoviridae

Cross-references
- GO: 0003899

References
- Jakob NJ et al. Analysis of the first complete DNA sequence of an invertebrate iridovirus: coding strategy of the genome of Chilo iridescent virus. Virology 286:182-96 (2001) doi:10.1006/viro.2001.0963
